MNXR176512: RXN-12863.c

Reaction: L-threonate (MNXM1364438) + 3 H(+) (MNXM1) + oxalate (MNXM291) = dehydroascorbate (bicyclic form) (MNXM7266) + H2O2 (MNXM732620)
Mass and charge balanced.
Compounds:
- L-threonate (MNXM1364438; chebi:57561), C4H7O5, charge -1, SMILES O=C([O-])[C@H](O)[C@@H](O)CO
- H(+) (MNXM1; mnx:PROTON), H, charge 1, SMILES [H+]
- oxalate (MNXM291; chebi:30623), C2O4, charge -2, SMILES O=C([O-])C(=O)[O-]
- dehydroascorbate (bicyclic form) (MNXM7266; metacycM:CPD-13907), C6H8O7, charge 0, SMILES O=C1O[C@@H]2[C@@H](O)CO[C@]2(O)C1(O)O
- H2O2 (MNXM732620; chebi:16240), H2O2, charge 0, SMILES [H]OO[H]

The same reaction in each source database:
- ModelSEED rxn23212 (RXN-12863.c): H2O2 + dehydroascorbate (bicyclic form) = 3 H+ + Oxalate + Threonate
